Possible Homo sapiens genes, matched automatically to the figure's text: TLR2, TLR4, TLR9, IFNG, CD4, CCR6, ELL

Caption: Proposed model of skin-associated B cell functions in α-gal sensitization from tick bites. (A) The skin is comprised of the epidermis and the dermis that are separated by a basement membrane. Langerhans cells (LC) and dermal dendritic cells (DC) are capable of responding to cutaneous exposure of tick antigens, such as glycoproteins, glycolipids, and tick cement that contain α-gal moieties, which leads to the migration of these cells to the skin-draining lymph nodes and allergen sensitization. This response is also shaped by the migration of B cells to inflamed skin around the tick bite, which may contribute to allergic responses by presenting antigen to T cells, secreting pro-inflammatory cytokines, and secreting IgE antibodies that trigger mast cell and basophil activation. To date, the role of skin-associated B cells in meat allergy is unknown. (B) Naïve T cells are primed via presentation of tick antigens by LCs and dermal DCs within skin-draining lymph nodes. Activated CD4+ T cells subsequently traffic to the skin through blood and lymphatic vessels. Cognate T cell help provided by T follicular helper (Tfh) cells to α-gal-specific B cells leads to germinal center responses, positive clonal selection of B cells via recognition of native antigens retained by follicular dendritic cells (FDC), and the development of memory B cells and plasma cells that express skin- and gut-homing CCR6 receptors. IgE production to cutaneous tick antigens functions through a B cell-intrinsic myeloid differentiation primary response protein 88 (MyD88) pathway and indirect class switching of IgG1+ B cells to IgE.
Paper: B Cell Responses in the Development of Mammalian Meat Allergy. Jessica L. Chandrasekhar, et al. Front Immunol. 2020;11:1532. PMC7379154, Figure 2
Pathway figure: Proposed model of skin-associated B cell functions in Alpha-gal sensitization from tick bites
